Meis3 (MGI:MGI:108519)
GO-CAM causal activity model. Organism: Mus musculus.

Annotated activities:
- Meis3 has DNA-binding transcription activator activity, RNA polymerase II-specific [direct assay: PMID 21059917]
- Meis3 has chromatin binding; input Pdpk1 [direct assay: PMID 21059917]
- Meis3 acts causally upstream of or within negative regulation of apoptotic signaling pathway [mutant phenotype: PMID 21059917]
- Meis3 acts causally upstream of or within positive regulation of phosphatidylinositol 3-kinase/protein kinase B signal transduction [mutant phenotype: PMID 21059917]
- Meis3 has sequence-specific DNA binding [sequence orthology: GO_REF:0000008]
Other statements:
- Meis3 (located in nucleus (part of islets of Langerhans)) [direct assay: PMID 21059917]